EC 3.4.24.12: envelysin (BRENDA)
Reaction: Hydrolysis of proteins of the fertilization envelope and dimethylcasein
Class: Hydrolases > Acting on peptide bonds (peptidases) > Metalloendopeptidases
Synonyms: Low choriolytic enzyme, High choriolytic enzyme, hatching enzyme, chorionase, chorion-digesting proteinase, chymostrypsin, sea urchin embryo hatching enzyme, sea-urchin-hatching proteinase, proteinase, chorion-digesting, HCE, LCE, HE, HEz, Envelysin

Lepage, T.; Gache, C. Purification and characterization of the sea urchin embryo hatching enzyme (1989), J. Biol. Chem., 264, 4787-4793.
Organisms: Paracentrotus lividus
Substrates and products: dimethylated casein + H2O -> ?; Dimethylcasein + H2O -> ?; fertilization envelope + H2O -> ?
Inhibitors (-): EDTA (not reversible by Ca2+)
kcat: 180 s-1 for dimethylated casein
Specific activity: 179 µmol/min/mg
Source tissue: hatching liquid
Post-translational modification: side-chain modification (glycoprotein)
Subunits: monomer (1 * 51000, SDS-PAGE)
Molecular weight: 51000 Da (1 * 51000, SDS-PAGE); 57000 Da (gel filtration)
Storage: -20°C, undilute, stable for weeks; -80°C, undilute, stable for months

Post, L.L.; Schuel, R.; Schuel, H. Evidence that hatching enzyme of the sea urchin Strongylocentrotus purpuratus is a chymotrypsin-like protease (1988), Biochem. Cell Biol., 66, 1200-1209.
Organisms: Strongylocentrotus purpuratus
Substrates and products: casein + H2O -> ?; N-benzoyl-L-tyrosine ethyl ester + H2O -> N-benzoyl-Tyr + ethanol
Inhibitors (-): 2-Nitro-4-carboxyphenyl N,N-diphenylcarbamate (degradation of N-benzoyl-L-tyrosine ethyl ester); chymostatin (degradation of casein and N-benzoyl-L-tyrosine ethyl ester); N-tosyl-L-phenylalanine chloromethyl ketone (degradation of casein)
Source tissue: embryo (blastula secrete)

Nakatsuka, M. Properties of intracellular hatching enzyme in the embryos of the sea urchin, Hemicentrotus pulcherrrimus (1985), Dev. Growth Differ., 27, 653-661.
Organisms: Hemicentrotus pulcherrimus
Metals and ions: Ca2+ (CaCl2 and KCl or NaCl is required); K+ (KCl or NaCl and CaCl2 is required); Na+ (KCl or NaCl and CaCl2 is required)
Inhibitors (-): antipain; chymostatin; Elastatinal; leupeptin; phenylmethylsulfonyl fluoride
Localisation: intracellular
Source tissue: embryo
Molecular weight: 80000 Da (hatching enzyme secreted from the blastula without the fertilization envelope, gel filtration); 89000 Da (intracellular hatching enzyme); 135000 Da (hatching enzyme secreted from the blastula with the fertilization envelope, gel filtration)
Stability: CaCl2 and KCl or NaCl is required for stability

Takeuchi, K.; Yokosawa, H.; Hoshi, M. Purification and characterization of hatching enzyme of Strongylocentrotus intermedius (1979), Eur. J. Biochem., 100, 257-265.
Organisms: Strongylocentrotus intermedius
Metals and ions: Ca2+ (required)
Inhibitors (-): EDTA; EGTA
Subunits: monomer (44000, SDS-PAGE); monomer (1 *)
Molecular weight: 44000 Da (44000, SDS-PAGE); 45000 Da (gel filtration)
pH stability: 5-9 (0°C, stable between)
Stability: the enzyme is resistant to urea, freezing-thawing and lyophilization

Edwards, B.F.; Allen, W.R.; Barrett, D. Purification and partial characterization of hatching protease of the sea urchin, Strongylocentrotus purpuratus (1977), Arch. Biochem. Biophys., 182, 696-704.
Organisms: Strongylocentrotus purpuratus
Substrates and products: dimethylated casein + H2O -> ?; Dimethylcasein + H2O -> ?
kcat: 0.72 s-1 for dimethylated casein
Specific activity: 1.44 µmol/min/mg
Source tissue: hatching liquid
Subunits: monomer (1 * 28500, SDS-PAGE)
Molecular weight: 28500 Da (1 * 28500, SDS-PAGE); 30000 Da (gel filtration)
pH optimum: 7-9
pH range: 6.5-9 (pH 6.5: about 55% of maximal activity, pH 9.0: about 45% of maximal activity)
Temperature optimum: 42 °C
Temperature range: 26-50 °C (26°C: about 50% of maximal activity, 50°C: about 35% of maximal activity)
Thermal stability: 37 °C (half-life: 0.33 h)
Stability: glycerol, 10% v/v, improves stability to either freezing or heating; glycerol, 5% v/v, protects from inactivation; low concentrations of albumin considerably stabilize the enzyme; stable to freezing and thawing

Barrett, D.; Edwards, B.F. Hatching enzyme of the sea urchin Strongylocentrotus purpuratus (1976), Methods Enzymol., 45, 354-373.
Organisms: Strongylocentrotus purpuratus
Substrates and products: benzyloxycarbonyl-Glu-Phe + H2O -> benzyloxycarbonyl-Glu + Phe; Benzyloxycarbonyl-Glu-Tyr + H2O -> Benzyloxycarbonyl-Glu + Tyr; casein + H2O -> ? (modified casein); dimethylated casein + H2O -> ?; Dimethylcasein + H2O -> ?
Metals and ions: Ca2+ (optimal concentration near 10 mM for the digestion of the fertilization envelope, 10-25 mM for casein digestion)
Inhibitors (-): Co2+; Cr2+; Cu2+; EDTA; Fe2+; Zn2+
KM: 0.84 mM for dimethylated casein
kcat: 0.038 s-1 for dimethylated casein
Subunits: monomer (1 * 28500, SDS-PAGE)
Molecular weight: 28500 Da (1 * 28500, SDS-PAGE); 30000 Da
pH optimum: 8.2
Temperature optimum: 42 °C
pH stability: 3 (5 min, more than 95% loss of activity)
Thermal stability: 37 °C (half-life: 0.32 h, 10% glycerol v/v increase half-life to 12 h)

Fodor, E.J.B.; Ako, H.; Walsh, K.A. Isolation of a protease from sea urchin eggs before and after fertilization (1975), Biochemistry, 14, 4923-4927.
Organisms: Strongylocentrotus purpuratus
Inhibitors (-): diisopropyl phosphofluoridate; p-nitrophenyl p'-guanidinobenzoate; Soybean trypsin inhibitor
Source tissue: egg (unfertilized and fertilized)
Post-translational modification: no modification (contains no carbohydrate)
Subunits: monomer (1 * 22500, fertilized and unfertilized eggs)
Molecular weight: 22500 Da (1 * 22500, fertilized and unfertilized eggs); 23000 Da (gel filtration)

Nomura, K.; Tanaka, H.; Kikkawa, Y.; Yamaguchi, M.; Suzuki, N. The specificity of sea urchin hatching enzyme (envelysin) places it in the mammalian matrix metalloproteinase family (1991), Biochemistry, 30, 6115-6123.
Organisms: Hemicentrotus pulcherrimus
Substrates and products: Ala-Ser-Thr-Thr-Thr-Asn-Tyr-Thr + H2O -> Ala-Ser-Thr-Thr-Thr-Asn + Tyr-Thr (i.e. peptide T, partial cleavage at Asn6-Tyr7); Arg-Pro-Lys-Pro-Gln-Gln-Phe-Phe-Gly-Leu-Met-NH2 + H2O -> Arg-Pro-Lys-Pro-Gln-Gln + Phe-Phe-Gly-Leu-Met-NH2 (i.e. substance P); Arg-Pro-Pro-Gly-Phe-Ser-Pro-Phe-Arg + H2O -> Arg-Pro-Pro-Gly-Phe-Ser-Pro + Phe-Arg (i.e. bradykinin, partial cleavage at Pro7-Phe8); Asp-Arg-Val-Tyr-Ile-His-Pro-Phe-His-Leu + H2O -> Asp-Arg-Val-Tyr-Ile-His-Pro + Phe-His-Leu (i.e. angiotensin I, partial cleavage at Pro7-Phe8); fertilization envelope + H2O -> ? (enzyme exhibits a unique species specificity, it can not dissolve the fertilization envelope of Anthocidaris crassispina, a species of a neighboring taxonomical family, but can dissolve that of more distantly related species, even if with less efficiency); Ile-Asn-Leu-Lys-Ala-Leu-Ala-Ala-Leu-Ala-Lys-Lys-Ile-Leu-NH2 + H2O -> ? (i.e. mastoparan, clevage sites: Asn2-Leu3, 100%, Ala7-Ala8, 100%, Ala10-Lys11, 47%, and Lys12-Ile13, 47%); preferentially cleaves the peptide bond on the amino side of bulky hydrophobic residues, -Leu, -Ile, and -Phe as well as -Tyr; neurotensin + H2O -> ?; physalaemin + H2O -> ?; snake venom alpha-protease -> ? (poor substrate); thermolysin + H2O -> ? (poor substrate); Tyr-Gly-Gly-Phe-Leu-Arg-Arg-Ile-Arg-Pro-Lys-Leu-Lys + H2O -> Tyr-Gly-Gly-Phe + Leu-Arg-Arg-Ile-Arg-Pro-Lys-Leu-Lys (i.e. dynorphin A(1-13), partial cleavage at Phe4-Leu5); Tyr-Gly-Gly-Phe-Leu-Arg-Lys-Tyr-Pro + H2O -> Tyr-Gly-Gly-Phe + Leu-Arg-Lys-Tyr-Pro (i.e. beta-neoendorphin, partial cleavage at Phe4-Leu5)
Inhibitors (-): 1,10-phenanthroline; alpha2-Macroglobulin; chymostatin (slight); EDTA; EGTA; pepstatin (slight)
Source tissue: hatching liquid

Nomura, K.; Shimizu, T.; Kinoh, H.; Sendai, Y.; Inomata, M.; Suzuki, N. Sea urchin hatching enzyme (envelysin): cDNA cloning and deprivation of protein substrate specificity by autolytic degradation (1997), Biochemistry, 36, 7225-7238.
Organisms: Hemicentrotus pulcherrimus
Protein: P91953
Source tissue: hatching liquid
Subunits: x * 66123, calculation from nucleotide sequence
Molecular weight: 66123 Da (x * 66123, calculation from nucleotide sequence)
Stability: the mature 50000 Da enzyme is highly susceptible to autolytic cleavage at Gln503-Leu504, producing the 38000 Da form retaining catalytic activity and substrate specificity against fertilization envelope

Nomura, K.; Suzuki, N. Stereo-specific inhibition of sea urchin envelysin (hatching enzyme) by a synthetic autoinhibitor peptide with a cysteine-switch consensus sequence (1993), FEBS Lett., 321, 84-88.
Organisms: Hemicentrotus pulcherrimus
Inhibitors (-): acetyl-Pro-Arg-Cys-Gly-Val-Pro-Asp-Val-NH2; D-Cys; L-Cys

Roe, J.L.; Lennarz, W.J. Biosynthesis and secretion of the hatching enzyme during sea urchin embryogenesis (1990), J. Biol. Chem., 265, 8704-8711.
Organisms: Strongylocentrotus purpuratus
Natural substrates and products: egg envelope -> ? (proteolyzes the fertilization envelope, thereby allowing the embryo to hatch)
Metals and ions: Ca2+ (required)
Inhibitors (-): 1,10-phenanthroline; reactive red 120; triazine dye; Zn2+
Source tissue: embryo (secretion by the blastula stage embryos during the 2-h period prior to hatching. The biosynthesis of the enzyme begins at the late morula/early blastula stage up to 6 h before secretion)
Subunits: x * 33000, the enzyme is initially secreted as a 57000 Da protein, during purification it is converted to the 33000 Da form, SDS-PAGE
Molecular weight: 33000 Da (x * 33000, the enzyme is initially secreted as a 57000 Da protein, during purification it is converted to the 33000 Da form, SDS-PAGE)

Nakatsuka, M. Salt-dependent properties of hatching enzyme from embryos of the sea urchin, Hemicentrotus pulcherrimus (1979), Dev. Growth Differ., 21, 245-253.
Organisms: Hemicentrotus pulcherrimus
Metals and ions: K+ (order of activation among monovalent cations: NaCl, KCl, NH4Cl); a moderate halophilic enzyme; Na+ (order of activation among monovalent cations: NaCl, KCl, NH4Cl); NH4Cl (order of activation among monovalent cations: NaCl, KCl, NH4Cl)
Inhibitors (-): Li+ (inhibited by any concentration)
Source tissue: culture medium; embryo (secreted by the hatched blastula)
Stability: the enzyme is stabilized by CaCl2, NaCl and KCl. The enzyme is stabilized by dialysis against 1 M NaCl or KCl in the presence of CaCl2

Barrett, D.; Edwards, B.F.; Wood, D.B.; Lane, D.J. Physical heterogeneity of hatching enzyme of the sea urchin, Strongylocentrotus purpuratus (1971), Arch. Biochem. Biophys., 143, 261-268.
Organisms: Strongylocentrotus purpuratus
Source tissue: embryo (blastula)
Molecular weight: 150000 Da (gel filtration)

Lepage, T.; Gache, C. Early expression of a collagenase-like hatching enzyme gene in the sea urchin embryo (1990), EMBO J., 9, 3003-3012.
Organisms: Paracentrotus lividus
Source tissue: embryo (blastula secrete)
Subunits: x * 65000, calculation from nucleotide sequence
Molecular weight: 65000 Da (x * 65000, calculation from nucleotide sequence)

Gache, C.; Lepage, T.; Croce, J.; Lhomond, G. Envelysin (2004), Handbook of Proteolytic Enzymes(Barrett,A. J. ,Rawlings,N. D. ,Woessner,J. F. ,Eds. )Academic Press, 1, 575-578.
Organisms: Echinoidea, Hemicentrotus pulcherrimus, Paracentrotus lividus, Strongylocentrotus purpuratus
Natural substrates and products: fertilization envelope + H2O -> ? [Echinoidea]
Substrates and products: insulin -> ? (oxidized B chain of insulin cleaved at FVNQ-HLCGSHLVEA-LY-LVCGERGFF-YTPKA) [Hemicentrotus pulcherrimus]; short proteolyzed envelysin lacking the C-terminal part preferentially cleaves peptide bonds on the amino side of hydrophobic bulky residues (-Leu,-Ile,-Phe,-Tyr) [Hemicentrotus pulcherrimus]
Metals and ions: Ca2+ (required for full activity) [Echinoidea]
Inhibitors (-): Ac-Pro-Arg-Cys-Gly-Val-Pro-Asp-NH2 [Echinoidea]; EDTA (completely inhibited by 20 mM, inhibition is not reversible by Ca2+) [Echinoidea]; jaspisin [Echinoidea]; Li+ (shifts the border of the envelysin expression domain towards the animal pole) [Echinoidea]; TIMP-1 [Hemicentrotus pulcherrimus]
Localisation: envelysin is probably packaged in secretory vesicles first localized between nucleus and the apical face [Echinoidea]
Source tissue: embryo [Echinoidea]
Subunits: monomer [Echinoidea]
Molecular weight: 47700 Da [Echinoidea]
Purification: by hydrophobic chromatography [Paracentrotus lividus, Strongylocentrotus purpuratus]
Application: degradation (one of the earliest zygotic genes activated, about 12-20 h after fertilization, the hatching enzyme is secreted, digesting the fertilization envelope and freeing the swimming blastula) [Echinoidea]; molecular biology (Ets4 is one of the transcription factors that control HE expression) [Strongylocentrotus purpuratus]
Names used: hatching enzyme [Hemicentrotus pulcherrimus, Echinoidea, Paracentrotus lividus, Strongylocentrotus purpuratus]; HE [Strongylocentrotus purpuratus]